Organism: Pseudomonas paraeruginosa PA7
EC: 4.1.1.23
Copies in the complex: 2

## Function
Catalyzes the decarboxylation of orotidine 5'-monophosphate (OMP) to uridine 5'-monophosphate (UMP).

## Reactions catalysed
Orotidylic acid + Hydrogen Ion => Carbon dioxide + Uridine 5'-monophosphate

Enzyme or complex: orotidine-5'-phosphate decarboxylase (Orotidine 5'-phosphate decarboxylase, pyrF, UniProt A6V3L5)